Curated chemical-gene interactions, Comparative Toxicogenomics Database
Organism: Homo sapiens

The compound results in increased phosphorylation of protein:
- MAP2K1, MAP2K2, MAPK1, MAPK3 (PMID 21187475)

The compound results in decreased phosphorylation of protein:
- CA9, HIF1A (PMID 21994956)
- AKT1 (PMID 19176369)

The compound results in increased expression of protein:
- BCL2, BCL2L1, MCL1 (PMID 19810100)

The compound results in decreased expression of mRNA:
- ABCB1, ABCC1 (PMID 23300809)

The compound results in decreased expression of protein:
- ABCC1 (PMID 23300809)

Interactions in context:
- [PDK1 protein binds to AKT1 protein] which results in decreased susceptibility to the compound (PMID 20361045)
- the compound inhibits the reaction [Tretinoin results in increased phosphorylation of AKT1 protein] (PMID 19176369)
- BAK1 protein results in increased susceptibility to [Doxorubicin co-treated with the compound] (PMID 20856197)
- BAX protein results in increased susceptibility to [Doxorubicin co-treated with the compound] (PMID 20856197)
- BCL2 protein inhibits the reaction [the compound promotes the reaction [Doxorubicin results in increased expression of and results in increased activity of BAX protein]] (PMID 20856197)
- [Doxorubicin co-treated with the compound] results in increased activity of BAX protein (PMID 23300809)
- the compound promotes the reaction [Doxorubicin results in increased expression of and results in increased activity of BAX protein] (PMID 20856197)
- TP53 protein promotes the reaction [the compound promotes the reaction [Doxorubicin results in increased activity of BAX protein]] (PMID 20856197)
- [Doxorubicin co-treated with the compound] results in increased expression of BBC3 protein (PMID 20856197)
- TP53 protein promotes the reaction [[Doxorubicin co-treated with the compound] results in increased expression of BBC3 protein] (PMID 20856197)
- BCL2 protein inhibits the reaction [the compound promotes the reaction [Doxorubicin results in increased cleavage of and results in increased activity of and results in increased localization of BID protein]] (PMID 20856197)
- BCL2 protein inhibits the reaction [the compound promotes the reaction [Doxorubicin results in increased cleavage of CASP3 protein]] (PMID 20856197)
- BCL2 protein inhibits the reaction [the compound promotes the reaction [Doxorubicin results in increased cleavage of CASP8 protein]] (PMID 20856197)
- BCL2 protein inhibits the reaction [the compound promotes the reaction [Doxorubicin results in increased cleavage of CASP9 protein]] (PMID 20856197)
- BCL2 protein results in decreased susceptibility to [Doxorubicin co-treated with the compound] (PMID 20856197)
- [the compound co-treated with Doxorubicin] results in decreased phosphorylation of BCL2L11 protein (PMID 20856197)
- the compound promotes the reaction [Doxorubicin results in increased cleavage of and results in increased activity of and results in increased localization of BID protein] (PMID 20856197)
- the compound promotes the reaction [Doxorubicin results in increased activity of CASP3 protein] (PMID 23300809)
- the compound promotes the reaction [Doxorubicin results in increased cleavage of CASP3 protein] (PMID 20856197)
- TP53 protein promotes the reaction [the compound promotes the reaction [Doxorubicin results in increased cleavage of CASP3 protein]] (PMID 20856197)
- the compound promotes the reaction [Doxorubicin results in increased activity of CASP7 protein] (PMID 23300809)
- the compound promotes the reaction [Flavanones results in increased cleavage of CASP7 protein] (PMID 21616090)
- the compound promotes the reaction [Doxorubicin results in increased cleavage of CASP8 protein] (PMID 20856197)
- TP53 protein promotes the reaction [the compound promotes the reaction [Doxorubicin results in increased cleavage of CASP8 protein]] (PMID 20856197)
- the compound promotes the reaction [Doxorubicin results in increased cleavage of CASP9 protein] (PMID 20856197)
- TP53 protein promotes the reaction [the compound promotes the reaction [Doxorubicin results in increased cleavage of CASP9 protein]] (PMID 20856197)
- the compound inhibits the reaction [EGF protein results in increased phosphorylation of MTOR protein] (PMID 21187475)
- [Sorafenib co-treated with the compound] inhibits the reaction [EGF protein results in increased phosphorylation of MAP2K1 protein] (PMID 21187475)
- [Sorafenib co-treated with the compound] inhibits the reaction [EGF protein results in increased phosphorylation of MAP2K2 protein] (PMID 21187475)
- [Sorafenib co-treated with the compound] inhibits the reaction [EGF protein results in increased phosphorylation of MAPK1 protein] (PMID 21187475)
- [Sorafenib co-treated with the compound] inhibits the reaction [EGF protein results in increased phosphorylation of MAPK3 protein] (PMID 21187475)
- [Sorafenib co-treated with the compound] inhibits the reaction [EGF protein results in increased phosphorylation of MTOR protein] (PMID 21187475)
- the compound promotes the reaction [Flavanones results in increased phosphorylation of H2AX protein] (PMID 21616090)
- the compound inhibits the reaction [Arsenic Trioxide results in increased phosphorylation of HSF1 protein] (PMID 22496356)
- the compound inhibits the reaction [Arsenic Trioxide results in increased expression of HSPA1A mRNA] (PMID 22496356)
- MCL1 protein results in decreased susceptibility to [Doxorubicin co-treated with the compound] (PMID 20856197)
- [the compound co-treated with Doxorubicin] results in decreased expression of MCL1 protein (PMID 20856197)
- the compound inhibits the reaction [Tretinoin results in increased expression of MCL1 protein] (PMID 19176369)
- [the compound co-treated with Doxorubicin] results in increased expression of PMAIP1 protein (PMID 20856197)
- PMAIP1 protein results in increased susceptibility to [Doxorubicin co-treated with the compound] (PMID 20856197)
- the compound results in decreased phosphorylation of and results in decreased expression of RPS6 protein (PMID 23300809)
- the compound inhibits the reaction [Doxorubicin results in increased expression of TP53 protein] (PMID 20856197)
- TP53 protein results in increased susceptibility to [Doxorubicin co-treated with the compound] (PMID 20856197)
- [the compound co-treated with Doxorubicin] results in decreased expression of XIAP protein (PMID 20856197)

Effects on cell and tissue processes:
- the compound inhibits the reaction [Selenomethionine results in increased apoptotic process], in Lung, Cell Line, Tumor (PMID 20680277)
- the compound results in decreased apoptotic process, in Tumor Cells, Cultured (PMID 19810100)
- the compound results in increased autophagy, in Mammary Glands, Human, Cell Line, Tumor (PMID 19923913)
- the compound inhibits the reaction [Sorafenib results in increased cell death], in Cell Line, Tumor (PMID 19810100)
- [the compound co-treated with Sorafenib] results in decreased cell population proliferation, in Hepatocytes, Cell Line, Tumor (PMID 21187475)
- the compound inhibits the reaction [EGF protein results in increased cell population proliferation], in Hepatocytes, Cell Line, Tumor (PMID 21187475)
- the compound results in decreased cell population proliferation, in Tumor Cells, Cultured (PMID 19810100)
- the compound results in decreased cell population proliferation, in Hepatocytes, Cell Line, Tumor (PMID 21187475)
- the compound results in decreased cell population proliferation, in Lung, Fibroblasts (PMID 20579391)
- [Sorafenib co-treated with the compound] inhibits the reaction [EGF protein results in increased cell population proliferation], in Hepatocytes, Cell Line, Tumor (PMID 21187475)
- the compound results in increased positive regulation of cell death, in Mammary Glands, Human, Cell Line, Tumor (PMID 25330770)

Compound: PI103 (MeSH C522973)
